Gene cluster studied by experiment.
Organism: Flavobacterium johnsoniae
Genome: CP000685.1, 5499208-5523115
Loci: Fjoh_4555-Fjoh_4565
Evidence: gene deletion mutant and growth assay, protein structure characterization
PMID: 27933102+32792608+19717629

Genes in order:

Fjoh_4555, 1-4737 (-): CAZyme, GH18 + GH18
Fjoh_4556, 5201-7267 (-): CAZyme, GH20
Fjoh_4557, 7425-9437 (-): signal transduction protein, PIG-L
Fjoh_4558, 9482-11062 (-): transporter, TC 8.A.46.2.1
Fjoh_4559, 11073-14105 (-): transporter, TC 1.B.14.6.13
Fjoh_4560, 14435-15457 (-): CAZyme, GH18
Fjoh_4561, 15543-17060 (-): transporter, TC 8.A.46.2.2
Fjoh_4562, 17072-20269 (-): transporter, TC 1.B.14.6.2
Fjoh_4563, 20531-21583 (+): signal transduction histidine kinase, LytS
Fjoh_4564, 21573-22274 (+): transcription factor, LytTR
Fjoh_4565, 22442-23908 (+): transporter, TC 2.A.1.7.2

This is chitin degradation locus of Flavobacterium johnsoniae (PUL0344).